Reaction: Dihydrolipolprotein + NAD(+) = Lipoylprotein + NADH
Not balanced or not checked.
Compounds:
- Dihydrolipolprotein (MNXM1092874; biggM:dhlprot)
- NAD(+) (MNXM8; chebi:57540), C21H26N7O14P2, charge -1, SMILES NC(=O)C1=CC=C[N+]([C@@H]2O[C@H](COP(=O)([O-])OP(=O)([O-])OC[C@H]3O[C@@H](N4C=NC5=C4N=CN=C5N)[C@H](O)[C@@H]3O)[C@@H](O)[C@H]2O)=C1
- Lipoylprotein (MNXM1093313; biggM:lprot)
- NADH (MNXM10; chebi:57945), C21H27N7O14P2, charge -2, SMILES NC(=O)C1=CN([C@@H]2O[C@H](COP(=O)([O-])OP(=O)([O-])OC[C@H]3O[C@@H](N4C=NC5=C4N=CN=C5N)[C@H](O)[C@@H]3O)[C@@H](O)[C@H]2O)C=CC1

The same reaction in each source database:
- BiGG: H+ + Nicotinamide adenine dinucleotide - reduced + Lipoylprotein = Nicotinamide adenine dinucleotide + Dihydrolipolprotein

Names: Glycine Cleavage System

Source identifiers: BiGG GLYCLc
MetaNetX MNXR157854
